FOX2, bifunctional hydroxyacyl-CoA dehydrogenase/enoyl-CoA hydratase FOX2 (Saccharomyces cerevisiae S288c)

Lipid-related gene in the LIPID MAPS Proteome Database (LMP007150). Gene ID 853878. UniProt Q02207.

Synonyms: POX2
EC Number: 4.2.1.119
Catalytic Activity: (3R)-3-hydroxyacyl-CoA = (2E)-2-enoyl-CoA + H(2)O.
Catalytic Activity: (R)-3-hydroxyacyl-CoA + NAD(+) = 3-oxoacyl-CoA + NADH.
Function: Second trifunctional enzyme acting on the beta-oxidation pathway for fatty acids, possessing hydratase-dehydrogenase- epimerase activities. Converts trans-2-enoyl-CoA via D-3- hydroxyacyl-CoA to 3-ketoacyl-CoA.
Pathway: Lipid metabolism; fatty acid beta-oxidation.
Similarity: Belongs to the short-chain dehydrogenases/reductases (SDR) family
Similarity: Belongs to the short-chain dehydrogenases/reductases (SDR) family. {ECO:0000305}.
Similarity: Contains 1 MaoC-like domain
Similarity: Contains 1 MaoC-like domain. {ECO:0000305}.
Subcellular Location: Peroxisome.
Subunit: Monomer
Subunit: Monomer. {ECO:0000250}.
BioCyc pathways: 10-cis-heptadecenoyl-CoA degradation; 10-cis-heptadecenoyl-CoA degradation (yeast); 10-trans-heptadecenoyl-CoA degradation (MFE-dependent); 10-trans-heptadecenoyl-CoA degradation (MFE-dependent, yeast); 10-trans-heptadecenoyl-CoA degradation (reductase-dependent); 10-trans-heptadecenoyl-CoA degradation (reductase-dependent, yeast); 6-gingerol analog biosynthesis; 9-cis, 11-trans-octadecadienoyl-CoA degradation (isomerase-dependent); 9-cis, 11-trans-octadecadienoyl-CoA degradation (isomerase-dependent, yeast); fatty acid beta-oxidation (peroxisome); fatty acid beta-oxidation (peroxisome, yeast); fatty acid oxidation (non-cyclic)
Reactome pathways: alpha-linolenic acid (ALA) metabolism; alpha-linolenic (omega3) and linoleic (omega6) acid metabolism; Beta-oxidation of pristanoyl-CoA; Beta-oxidation of very long chain fatty acids; Bile acid and bile salt metabolism; Metabolism; Metabolism of lipids and lipoproteins; Peroxisomal lipid metabolism; Synthesis of bile acids and bile salts; Synthesis of bile acids and bile salts via 7alpha-hydroxycholesterol
GO function: 3-hydroxyacyl-CoA dehydrogenase activity (IDA); enoyl-CoA hydratase activity (IDA); isomerase activity (IEA)
GO process: fatty acid beta-oxidation (IMP)
GO component: peroxisome (ISM)
Domains: Glucose/ribitol dehydrogenase; HotDog domain; MaoC-like domain; NAD(P)-binding domain; Short-chain dehydrogenase/reductase SDR; Short-chain dehydrogenase/reductase, conserved site